Left side:
- (R,R)-3-(9Z-octadecenoyl)-sn-glycero-1-phospho-(1'-sn-glycerol) [(R,R)-1-oleoylglycero-3-phospho-3'-glycerol(1−)]: CHEBI:747833; formula C24H46O9P, charge -1
- H2O [water]: CHEBI:15377; formula H2O, charge 0; SMILES O
Right side:
- (R,R)-sn-glycero-1-phospho-(1'-sn-glycerol) [sn-glycero-3-phospho-(3'-sn-glycerol)(1−)]: CHEBI:747851; formula C6H14O8P, charge -1
- (9Z)-octadecenoate [oleate]: CHEBI:30823; formula C18H33O2, charge -1; SMILES CCCCCCCC/C=C\CCCCCCCC(=O)[O-]
- H(+) [hydron]: CHEBI:15378; formula H, charge 1; SMILES [H+]
Status: approved, chemically balanced.

Literature: PMID:40335701

These participants make up RHEA:88567: (R,R)-3-(9Z-octadecenoyl)-sn-glycero-1-phospho-(1'-sn-glycerol) + H2O = (R,R)-sn-glycero-1-phospho-(1'-sn-glycerol) + (9Z)-octadecenoate + H(+)
